Organism: Homo sapiens

Regulation collected from pathway and interaction resources:
- Binding partners, no direction known: ABI2 [HINT, HuRI; PMID 33961781]; CD3E [DOMINO, ELM, HINT, IntAct, LMPID, Lit-BM-17; PMID 17617578, 18644376]

Intercellular roles and location: intracellular

Target: EPS8L1
Identifier: Q8TE68
Protein name: Epidermal growth factor receptor kinase substrate 8-like protein 1